arsenate detoxification III (MetaCyc pathway; reactions matched in BKMS-react)

- arsenate reductase (glutathione/glutaredoxin) (EC 1.20.4.1) [Escherichia coli K-12 yfjU, arsC; Arabidopsis thaliana CDC25, HAC1]: arsenate + glutathione + reduced glutaredoxin + H+ = arsenous acid + [glutaredoxin]-glutathione disulfide + H2O
   note: natural substrates, generic
   ids: MetaCyc RXN-982
- no enzyme assigned: arsenous acid = arsenous acid
   note: natural substrates
   ids: MetaCyc TRANS-RXN0-551
Gene names in square brackets are Swiss-Prot proteins with that EC number.